E-cadherin signaling events
Signed pathway graph from NCI-PID. Organism: Homo sapiens.

E-cadherin/beta catenin is a complex of CTNNB1, CDH1
E-cadherin/beta catenin-gamma catenin is a complex of CTNNB1, JUP, CDH1

Genes (3): CDH1, CTNNB1, JUP